# BCR signalling (PW032591)

Organism: Homo sapiens
Category: Signaling

## Proteins
Tyrosine-protein kinase SYK (SYK, P43405); Leukocyte immunoglobulin-like receptor subfamily B member 1 (LILRB1, Q8NHL6)